Curated chemical-gene interactions, Comparative Toxicogenomics Database
Organism: Homo sapiens

Effects on cell and tissue processes:
- [the compound co-treated with Hydrochlorothiazide] results in decreased regulation of blood pressure, in Blood Vessels (PMID 9829161)
- [the compound co-treated with Nifedipine] results in decreased regulation of blood pressure, in Blood Vessels (PMID 8535541, 9829161)
- [the compound co-treated with piretanide] results in decreased regulation of blood pressure, in Cardiovascular System (PMID 3289874)
- the compound results in decreased regulation of blood pressure, in Blood Vessels (PMID 9829161)

Compound: urapidil (MeSH C015568)
